Possible Homo sapiens genes, matched automatically to the figure's text: CGAS, MAVS, IRF3, IRF7

Caption: Induction of interferon (IFN) and its antagonism by viral proteins. The nucleotidyltransferase cyclic GMP-AMP (cGAMP) synthase (cGAS) detects viral DNAs while the RNA helicases retinoic acid-inducible gene 1 (RIG-I) and melanoma differentiation-associated protein 5 (MDA5) detect viral RNAs. These recognized pathogen-associated molecular patterns (PAMP) initiate a signaling cascade that results in the activation of transcription factors to promote the induction of IFN-α/β. Binding of viral double-stranded (ds) DNA to cGAS stimulates the synthesis of cGAMP, which binds directly to the endoplasmic reticulum (ER)-located stimulator of IFN genes (STING). Upon activation, STING stimulates TANK-binding kinase 1 (TBK1) activity to phosphorylate IFN regulatory factor (IRF)3. Binding of viral single-stranded (ss)- and dsRNA stimulates ATPase activity in RIG-I-like receptors (RLRs – RIG-I, MDA5) and triggers major conformational changes, allowing their homodimerization. Upon homodimerization, RIG-I and MDA5 interact with the downstream adaptor protein mitochondrial antiviral-signaling protein (MAVS), which leads eventually to the activation of IRF3 via IκB kinase ε (IKKε) and TBK1. The activation of IRF3 due to viral DNAs and RNAs, together with IRF7 and nuclear factor κB (NF-κB), is required for transcriptional induction of the IFN-β promoter. Viral antagonist proteins disturb the signaling pathway at multiple sites with diverse mechanisms as indicated. Abbreviations: AdV, adenovirus; EBV, Epstein–Barr virus; HAV, hepatitis A virus; HBV, hepatitis B virus; HCMV, human cytomegalovirus; HCV, hepatitis C virus; hPIV2, human parainfluenza virus 2; HPV-16, human papilloma virus 16; IAV, influenza A virus; ICP0, infected-cell polypeptide 0; IκB, inhibitor of κB; KSHV, Kaposi’s sarcoma-associated herpesvirus; LANA-1, latency-associated nuclear antigen; LGP2, Laboratory of Genetics and Physiology 2; MeV, measles virus; MuV, mumps virus; NiV, Nipah virus; NS1, non-structural protein 1; NS3-4A, non-structural protein 3-4A; P, phosphorylation; PIV5, parainfluenza virus 5; pp65, phosphoprotein 65; Riplet, RING finger protein 135; SeV, Sendai virus; TRIM25, tripartite motif-containing protein 25, Ub, ubiquitination.
Paper: Interferons and viruses: an evolutionary arms race of molecular interactions. Hans-Heinrich Hoffmann, et al. Trends Immunol. ;36(3):124-138. PMC4384471, F4
Pathway figure: Induction of interferon (IFN) and its antagonism by viral proteins
